SARS1 (seryl-tRNA synthetase)
Signalling relations curated in SPIKE. Organism: Homo sapiens.

- Upstream: ATM regulates (effect not stated) SARS1 by phosphorylation [Matsuoka 2007, PMID 17525332]
- Interacts with: FTSJ1 (Y2H) [PMID 17145710]; TNIK (Y2H) [PMID 17145710]; SIRT2 (Y2H) [PMID 17145710, 17353931]; HLA-C (Y2H) [PMID 17145710]; CSH1 (Y2H) [PMID 17145710]